CTP:phytol O-phosphotransferase
KEGG reaction R10659

[Equation]
CTP + Phytol <=> CDP + Phytyl phosphate

[Compounds]
  CTP (C00063, C9H16N3O14P3)
  CDP (C00112, C9H15N3O11P2)
  Phytol (C01389, C20H40O)
  Phytyl phosphate (C20764, C20H41O4P)

[Substrate-product pairs]
  CTP / CDP (RC00002)
  Phytol / Phytyl phosphate (RC00017)

[Enzymes]
  phytol kinase (EC 2.7.1.182)

[Orthologs]
  phytol kinase (VTE5, K18678): Arabidopsis VTE5

[Cross-references]
  RHEA: 38058
